An enzyme class
Reactions measured:
- H2O + Factor VIII <-> Factor VIIIa
- H2O + N-alpha-Cbo-D-Arg-Gly-Arg-p-nitroanilide <-> 4-Nitroaniline + N-alpha-Cbo-D-Arg-Gly-Arg
- H2O + t-Butyloxycarbonyl-Ile-Glu-Gly-Arg-4-methylcoumarin-7-ylamide <-> t-Butyloxycarbonyl-Ile-Glu-Gly-Arg + 7-Amino-4-methylcoumarin

EC 3.4.21.6, coagulation factor Xa (SABIO-RK enzyme)
Other names: thrombokinase; prothrombase; prothrombinase; thromboplastin; activated blood-coagulation factor X; autoprothrombin C; plasma thromboplastin; factor Xa; activated Stuart-Prower factor; activated factor X
Class: Hydrolases > Acting on peptide bonds (peptide hydrolases) > Serine endopeptidases